The metabolic changes in the liver of fed and fasted HrasG12S/+ mice.(a and b) Changes in gene expression in the liver of HrasG12S/+ mice under fed (a) and fasted (b) conditions
Mice with an Oncogenic HRAS Mutation are Resistant to High-Fat Diet-Induced Obesity and Exhibit Impaired Hepatic Energy Homeostasis. Daiju Oba, et al. EBioMedicine. 2018 Jan;27:138-150. PMC5828294, Fig. 6

Schematic of the metabolic changes in the liver of fed and fasted HrasG12S/+ mice.(a and b) Changes in gene expression in the liver of HrasG12S/+ mice under fed (a) and fasted (b) conditions. Upregulated or activated proteins and genes are shown in red. Decreased gene expression is shown in blue. (a) In the fed condition, the pentose phosphate pathway is activated due to an increase in G6pd gene expression. A decrease in Pdha gene expression inhibits the conversion of pyruvate to acetyl-CoA. Low Glud1 and Got2 gene expression results in a decrease in alpha-ketoglutaric acid. In the fatty acid oxidation pathway, decreased Acsl1, Cpt2, Acadm and Hadhb gene expression leads to a lack of acetyl-CoA. (b) In the fasted condition, the Hras G12S mutation leads to increased Got1 expression and decreased Glud1 expression through ERK activation. The G6pd gene is also activated in the fed condition. Upregulation of Got1 and downregulation of Glud1 lead to diminished levels of alpha-ketoglutaric acid, which is used to produce ATP in the TCA cycle. The reduced gene expression of Acadm and Hadh leads to impaired fatty acid oxidation, which is the main energy supplier under conditions of starvation. Gln, glutamine; Glu, glutamate; Asp, aspartic acid; OAA, oxaloacetic acid; α-KG, alpha-ketoglutaric acid.

Possible Homo sapiens genes, matched automatically to the figure's text: G6PD, ME1, ACADM, HADHB, LDHB, LDHA, GOT1, GOT2, GLUD1, GLS, HADH
